Equation: di-trans,octa-cis-undecaprenyl phosphate + UDP-N-acetyl-alpha-D-glucosamine = N-acetyl-alpha-D-glucosaminyl-di-trans,octa-cis-undecaprenyl diphosphate + UMP
Left side:
- di-trans,octa-cis-undecaprenyl phosphate [ditrans,polycis-undecaprenyl phosphate(2−)]: CHEBI:60392; formula C55H89O4P, charge -2; SMILES CC(C)=CCC/C(C)=C/CC/C(C)=C/CC/C(C)=C\CC/C(C)=C\CC/C(C)=C\CC/C(C)=C\CC/C(C)=C\CC/C(C)=C\CC/C(C)=C\CC/C(C)=C\COP(=O)([O-])[O-]
- UDP-N-acetyl-alpha-D-glucosamine [UDP-N-acetyl-α-D-glucosamine(2−)]: CHEBI:57705; formula C17H25N3O17P2, charge -2; SMILES CC(=O)N[C@H]1[C@@H](OP(=O)([O-])OP(=O)([O-])OC[C@H]2O[C@@H](n3ccc(=O)[nH]c3=O)[C@H](O)[C@@H]2O)O[C@H](CO)[C@@H](O)[C@@H]1O
Right side:
- N-acetyl-alpha-D-glucosaminyl-di-trans,octa-cis-undecaprenyl diphosphate [N-acetyl-α-D-glucosaminyl-1-diphospho-ditrans,polycis-undecaprenol(2−)]: CHEBI:62959; formula C63H103NO12P2, charge -2; SMILES CC(=O)N[C@H]1[C@@H](OP(=O)([O-])OP(=O)([O-])OC/C=C(/C)CC/C=C(/C)CC/C=C(/C)CC/C=C(/C)CC/C=C(/C)CC/C=C(/C)CC/C=C(/C)CC/C=C(/C)CC/C=C(\C)CC/C=C(\C)CCC=C(C)C)O[C@H](CO)[C@@H](O)[C@@H]1O
- UMP [uridine 5'-monophosphate(2−)]: CHEBI:57865; formula C9H11N2O9P, charge -2; SMILES O=c1ccn([C@@H]2O[C@H](COP(=O)([O-])[O-])[C@@H](O)[C@H]2O)c(=O)[nH]1
Reaction SMILES (left to right): CC(C)=CCC/C(C)=C/CC/C(C)=C/CC/C(C)=C\CC/C(C)=C\CC/C(C)=C\CC/C(C)=C\CC/C(C)=C\CC/C(C)=C\CC/C(C)=C\CC/C(C)=C\COP(=O)([O-])[O-].CC(=O)N[C@H]1[C@@H](OP(=O)([O-])OP(=O)([O-])OC[C@H]2O[C@@H](N3C=CC(=O)NC3=O)[C@H](O)[C@@H]2O)O[C@H](CO)[C@@H](O)[C@@H]1O>>CC(=O)N[C@H]1[C@@H](OP(=O)([O-])OP(=O)([O-])OC/C=C(/C)CC/C=C(/C)CC/C=C(/C)CC/C=C(/C)CC/C=C(/C)CC/C=C(/C)CC/C=C(/C)CC/C=C(/C)CC/C=C(\C)CC/C=C(\C)CCC=C(C)C)O[C@H](CO)[C@@H](O)[C@@H]1O.O=C1C=CN([C@@H]2O[C@H](COP(=O)([O-])[O-])[C@@H](O)[C@H]2O)C(=O)N1
Status: approved, chemically balanced.

Enzymes curated in Swiss-Prot (11 proteins, 11 organisms):
- Escherichia coli (strain K12): wecA (P0AC78; experimental; PMID:17237164, PMID:9134438)
- Thermotoga maritima (strain ATCC 43589 / DSM 3109 / JCM 10099 / NBRC 100826 / MSB8): wecA (Q9X1N5; experimental; PMID:19442646)
- Bacillus subtilis (strain 168): tagO (O34753)
- Escherichia coli O157:H7: wecA (Q8XAS7; by sequence model)
- Escherichia coli O6:H1 (strain CFT073 / ATCC 700928 / UPEC): wecA (P0AC79; by sequence model)
- Haemophilus influenzae (strain ATCC 51907 / DSM 11121 / KW20 / Rd): wecA (P45341; by sequence model)
- Pasteurella multocida (strain Pm70): wecA (Q9CNG8; by sequence model)
- Salmonella typhi: wecA (Q8Z386; by sequence model)
- Salmonella typhimurium (strain LT2 / SGSC1412 / ATCC 700720): wecA (Q9L6R7; by sequence model)
- Shigella flexneri: wecA (P0AC80; by sequence model)
- Yersinia pestis: wecA (Q8ZAE1; by sequence model)

Literature: PMID:18723618, PMID:9134438

Enzyme classification: EC 2.7.8.33, UDP-N-acetylglucosamine--undecaprenyl-phosphate N-acetylglucosaminephosphotransferase
Gene Ontology function: GO:0036380 UDP-N-acetylglucosamine-undecaprenyl-phosphate N-acetylglucosaminephosphotransferase activity
Cross-references: EcoCyc GLCNACPTRANS-RXN; MetaCyc GLCNACPTRANS-RXN; KEGG R08856
Rhea entry RHEA:28090.
